MNXR101832: Beta-N-acetylhexosaminidase, lysosomal

Reaction: Chondroitin sulfate D (GlcNAc6S-GlcA2S), degradation product 1 + H2O = N-acetyl-D-galactosamine + Chondroitin sulfate D (GlcNAc6S-GlcA2S), degradation product 2
Not balanced or not checked.

The same reaction in each source database:
- BiGG NACHEX6ly (Beta-N-acetylhexosaminidase, lysosomal): N-Acetyl-D-galactosamine + Chondroitin sulfate D (GlcNAc6S-GlcA2S), degradation product 2 = Chondroitin sulfate D (GlcNAc6S-GlcA2S), degradation product 1 + H2O H2O
